One subsystem of OptFlux repository model iCA1273, a genome-scale metabolic model of an organism that the file does not name: 22 reactions and 24 genes.

- D Erythrose 4 phosphate + H2O + Phosphoenolpyruvate → 2 Dehydro 3 deoxy D arabino heptonate 7 phosphate + Phosphate in the cytosol. 3 deoxy D arabino heptulosonate 7 phosphate synthetase (EC 2.5.1.54), encoded by ECW_m2829 or ECW_m0809 or ECW_m1873.
- 2 Dehydro 3 deoxy D arabino heptonate 7 phosphate → 3 Dehydroquinate + Phosphate in the cytosol. 3 dehydroquinate synthase (EC 4.2.3.4), encoded by ECW_m3644.
- 3 Dehydroquinate → 3 Dehydroshikimate + H2O in the cytosol. 3 dehydroquinate dehydratase irreversible (EC 4.2.1.10), encoded by ECW_m1862.
- 3 Dehydroshikimate + H+ + Nicotinamide adenine dinucleotide phosphate reduced ⇌ NADP+ + Shikimate in the cytosol. shikimate dehydrogenase (EC 1.1.1.25, 1.1.1.282), encoded by ECW_m1861 or ECW_m3549.
- ATP + Shikimate → ADP + H+ + Shikimate 5 phosphate in the cytosol. shikimate kinase (EC 2.7.1.71), encoded by ECW_m3645 or ECW_m0458.
- Phosphoenolpyruvate + Shikimate 5 phosphate ⇌ 5 O 1 Carboxyvinyl 3 phosphoshikimate + Phosphate in the cytosol. 3 phosphoshikimate 1 carboxyvinyltransferase (EC 2.5.1.19), encoded by ECW_m1018.
- 5 O 1 Carboxyvinyl 3 phosphoshikimate → chorismate + Phosphate in the cytosol. chorismate synthase (EC 4.2.3.5), encoded by ECW_m2518.
- chorismate + L Glutamine → Anthranilate + L Glutamate + H+ + Pyruvate in the cytosol. anthranilate synthase (EC 4.1.3.27), encoded by ECW_m1355 and ECW_m1356.
- Acetyl CoA + Anthranilate → N Acetylanthranilate + CoA in the cytosol. acetyl CoAanthranilate acetyltransferase, encoded by ECW_m1591.
- Anthranilate + 5 Phospho alpha D ribose 1 diphosphate → Diphosphate + N 5 Phospho D ribosyl anthranilate in the cytosol. anthranilate phosphoribosyltransferase (EC 2.4.2.18), encoded by ECW_m1355.
- N 5 Phospho D ribosyl anthranilate → 1 2 Carboxyphenylamino 1 deoxy D ribulose 5 phosphate in the cytosol. phosphoribosylanthranilate isomerase irreversible (EC 5.3.1.24), encoded by ECW_m1354.
- 1 2 Carboxyphenylamino 1 deoxy D ribulose 5 phosphate + H+ → C' 3 Indolyl glycerol 3 phosphate + CO2 + H2O in the cytosol. indole 3 glycerol phosphate synthase (EC 4.1.1.48), encoded by ECW_m1354.
- C' 3 Indolyl glycerol 3 phosphate + L Serine → Glyceraldehyde 3 phosphate + H2O + L Tryptophan in the cytosol. tryptophan synthase indoleglycerol phosphate (EC 4.2.1.20), encoded by ECW_m1352 and ECW_m1353.
- H2O + L Tryptophan ⇌ Indole + Ammonium + Pyruvate in the cytosol. Tryptophanase L tryptophan (EC 4.1.99.1), encoded by ECW_m4007.
- Indole + L Serine → H2O + L Tryptophan in the cytosol. tryptophan synthase indole (EC 4.2.1.122, 4.2.1.20), encoded by ECW_m1352 and ECW_m1353.
- C' 3 Indolyl glycerol 3 phosphate → Glyceraldehyde 3 phosphate + Indole in the cytosol. tryptophan synthase indoleglycerol phosphate (EC 4.1.2.8, 4.2.1.20), encoded by ECW_m1352 and ECW_m1353.
- 2 Oxoglutarate + L Phenylalanine ⇌ L Glutamate + Phenylpyruvate in the cytosol. phenylalanine transaminase (EC 2.6.1.1, 2.6.1.5, 2.6.1.57), encoded by ECW_m4069 or ECW_m1038 or ECW_m4419.
- 2 Oxoglutarate + L Tyrosine ⇌ 3 4 Hydroxyphenyl pyruvate + L Glutamate in the cytosol. tyrosine transaminase (EC 2.6.1.1, 2.6.1.5, 2.6.1.57), encoded by ECW_m4419 or ECW_m1038.
- chorismate → Prephenate in the cytosol. chorismate mutase (EC 5.4.99.5), encoded by ECW_m2827 or ECW_m2828.
- NAD+ + Prephenate → 3 4 Hydroxyphenyl pyruvate + CO2 + Nicotinamide adenine dinucleotide reduced in the cytosol. prephenate dehydrogenase (EC 1.3.1.12), encoded by ECW_m2828.
- H+ + Prephenate → CO2 + H2O + Phenylpyruvate in the cytosol. prephenate dehydratase (EC 4.2.1.51, 4.2.1.91), encoded by ECW_m2827.
- H2O + Phosphotyrosine → Phosphate + L Tyrosine in the periplasm. phospho L tyrosine phosphatase periplasmic, encoded by ECW_m4420.

Subsystem: Tyrosine Tryptophan and Phenylalanine Metabolism